hscb Drer nucleate erythrocyte development
Organism: Danio rerio
Type: Gene Ontology causal activity model

Activities:
1. activity of hscb [mutant phenotype: PMID 32634119]
   is causally upstream of or within nucleate erythrocyte development [mutant phenotype: PMID 32634119]

2. activity of alas2 [genetic interaction: PMID 32634119]
   is causally upstream of or within nucleate erythrocyte development [genetic interaction: PMID 32634119]
Other statements:
- hscb
- molecular_function
- nucleate erythrocyte development

Gene products: alas2, hscb